Text mining of the figure suggests these Homo sapiens genes: CX3CL1, CXCR3, GAS6, MERTK, TGFB1

Caption: Clearance processes for apoptotic cell by phagocytes rely on “find me” and “eat me” signals that signal their internalization (A) “Find me” signal: apoptotic cells release signals that attract phagocytes to the site of programmed cell death. These signals include nucleotides (UTP and ATP), S1P, CX3CL1, and LPC. Phagocytes recognize the “find me” signals using cognate receptors such as P2Y2, S1PRs, CXCR3, and G2A. (B) “Eat me” signal: the apoptotic cells express “eat me” signals that allow phagocytes to recruit surface receptors and bridging molecules to identify and engulf apoptotic cells. PtdSer is a primary “eat me” signal expressed by phagocytes and is directly recognized by phagocytic receptors including BAI, TIM4, and stabilin 2. Phagocytes can employ avB3 and tyrosine kinase receptor such as Mertk bind to PtdSer indirectly through bridging molecules such as MFG-E8 and Gas-6, respectively. (C) The engulfment process: after recruitment of engulfment receptors via the CRKII-ELMO-DOCK180 complex within phagocytes, rac-1 signaling pathway is activated for phagosome formation. Once the phagosome is formed, LC3 is recruited to phagosomes (now the LAPosome) leading to lysosome-mediated digestion of the internalized apoptotic body. Degraded products release fatty acids that stimulate LXR and PPARγ for cholesterol efflux leading to the production of anti-inflammatory cytokines such as TGF-β, IL-10 and IL-13. UTP, uridine 5′ triphosphate; ATP, adenosine 5′ triphosphate; S1P, sphingosine-1-phosphate; CX3CL1, C-X3-C Motif Chemokine Ligand 1; LPC, lysophosphatidylcholine; P2Y2, purinergic receptors; SIPRs, sphingosine-1-phosphate receptors; CXCR3, C-X-C motif chemokine receptor 3; G2A, G-protein-coupled receptor; PtdSer, phosphatidylserine; BAI, brain-specific angiogenesis inhibitor 1; TIM-4, T cell immunoglobulin mucin receptor-4; avB3, alpha-v beta-3; mertk, mer proto-oncogene, tyrosine kinase; MFG-E8, milk fat globule-EGF factor 8 protein; Gas-6, growth arrest-specific 6; ELMO, engulfment and cell motility protein; DOCK, dedicator of cytokinesis; CRKII, chicken tumor virus no. 10 (CT10) regulator of kinase II; G3P, glycerol-3-phosphate guanosine; GMP, 5′-monophosphate; AMP, adenosine monophosphate; LC3, microtubule-associated protein 1A/1B-light chain 3; LXR, liver X receptor; PPARγ, peroxisome proliferator-activated receptor gamma; TGF-β, transforming growth beta; IL-10, interleukin 10; IL-13, interleukin-13. *Created with BioRender.
Paper: LC3-Associated Phagocytosis (LAP): A Potentially Influential Mediator of Efferocytosis-Related Tumor Progression and Aggressiveness. Patrick F. Asare, et al. Front Oncol. 2020;10:1298. PMC7422669, F1
Pathway figure: Clearance processes for apoptotic cell by phagocytes rely on “find me” and “eat me” signals that signal their internalization (A) “Find me” signal: apoptotic cells release signals that attract phagocytes to the site of programmed cell death
